Pathway figure: The proposed pathways that regulate astroglial CNTF
Paper: Inhibition of a novel specific neuroglial integrin signaling pathway increases STAT3-mediated CNTF expression. Matthew P Keasey, et al. Cell Commun Signal. 2013;11:35-35. PMC3691611, Figure 7
Candidate Homo sapiens genes, from OCR of the figure and alias matching: THY1, IL6, CNTF, LIF, STAT3

Caption: Schematic representation of the proposed pathways that regulate astroglial CNTF. This study identifies an inhibitory pathway (Red) where ligands such neuronal Thy-1 bind to astrocyte αvβ5 integrin resulting in FAK phosphorylation. Subsequently, JNK is activated and phosphorylates STAT3 at an inhibitory serine-727 (s727) residue potently repressing transcription of CNTF. Conversely, the CNTF-stimulatory pathway is activated by neural cytokines such as CNTF, LIF and IL-6 which bind to their respective gp130 (gp) receptor complexes (CNTF: CNTFαR/LIFβR/gp130; LIF: LIFβR/gp130; IL-6: IL-6αR/gp130/gp130; Lβ indicates LIFβR), triggering recruitment of JAK to activate STAT3 by phosphorylation at the pro-transcription residue tyrosine-705, y705; Green). CNTF is known to activate STAT3 in astrocytes in vitro [,-] and in vivo []. FAK may simultaneously stimulate the activating pathway, potentially representing another component of the tightly regulated CNTF gene expression under physiological conditions.
